Relations between molecules in a Homo sapiens pathway from HumanCyc.
These relations were computed from reaction records, so a cited paper may support only one of the underlying steps.

- 2-oxoglutarate(2-) is consumed under control of ABAT [PMID 7721088, 7851425, 10407778, 11238307, 15304357].
- beta-alanine zwitterion is consumed under control of ABAT [PMID 11238307].
- 2-oxoglutarate(2-) is used to produce L-glutamate(1-) [PMID 429360, 454616, 754189, 1737786, 1931970, 1973834 and 49 more]; 3-oxopropanoate [PMID 15304357].
- 3-oxopropanoate is used to produce acetyl-CoA(4-) [PMID 1527093, 6418146, 10947204].
- coenzyme A(4-) is used to produce acetyl-CoA(4-) [PMID 238571, 676035, 1121274, 1127438, 1358203, 1371749 and 117 more].
- beta-alanine zwitterion is used to produce L-glutamate(1-); 3-oxopropanoate [PMID 20018850].
- ABAT controls production of L-glutamate(1-) [PMID 7721088, 7851425, 10407778, 11238307, 15304357]; 3-oxopropanoate [PMID 11238307, 15304357].
- 2-oxoglutarate(2-) reacts with beta-alanine zwitterion.
- 3-oxopropanoate reacts with coenzyme A(4-) [PMID 1527093, 6418146, 10947204].

Genes (1): ABAT
Small molecules (6): 2-oxoglutarate(2-); 3-oxopropanoate; L-glutamate(1-); acetyl-CoA(4-); beta-alanine zwitterion; coenzyme A(4-)

Pathway: beta-alanine degradation